Pathway figure: The Role of Stress Response in the Association between Autonomy and Adjustment in Adolescents
Paper: The Role of Stress Response in the Association between Autonomy and Adjustment in Adolescents. Emily C. Cook, et al. Physiol Behav. ;189:40-49. PMC5882503, F3

Caption: The Effect of Cortisol Reactivity on the Relationship between Autonomy and Relatedness and Adolescents' Externalizing Problems and Internalizing Problems. Standardized betas are presented and * indicates significance at p < .05 level. aindicates that the critical ratio difference test was above 1.96 indicating significant differences across groups in the structural pathway. Those low in cortisol reactivity are to the left and youth high in cortisol reactivity are to the right of the diagonal. Analyses controlled for gender and W1 youth outcomes. Although represented here in the same figure, separate models were estimated for externalizing problems and internalizing problems.
